Caption: This schematic picture illustrated an example of acute phase response signaling pathways in the different compartment of cells such as the nucleus, cytoplasm and extra cellular space produced by Ingenuity Pathway Analysis, with red or green color highlighted up or down-regulated genes.
Paper: Identifying Biomarkers from Transcriptomic Signatures in Renal Allograft Biopsies Using Deceased and Living Donors. Bin Yang, et al. Front Immunol. 2021;12:657860. PMC8282197, F7
Pathway figure: Identifying Biomarkers from Transcriptomic Signatures in Renal Allograft Biopsies Using Deceased and Living Donors
